Reaction class: N1a-N1b:*-C5a:C1y-C1y
KEGG reaction class RC00166 (atom-type changes at the reaction centre, the different atoms and the matched atoms)

Substrate-product pairs:
  dTDP-3-amino-3,6-dideoxy-alpha-D-galactopyranose / dTDP-3-acetamido-3,6-dideoxy-alpha-D-galactopyranose
  UDP-4-amino-4,6-dideoxy-N-acetyl-beta-L-altrosamine / UDP-2,4-bis(acetamido)-2,4,6-trideoxy-beta-L-altropyranose
  N-Acetyl-D-galactosamine 6-phosphate / D-Galactosamine 6-phosphate
  N-Acetyl-D-glucosamine / D-Glucosamine
  GDP-4-amino-4,6-dideoxy-alpha-D-mannose / GDP-4-acetamido-4,6-dideoxy-alpha-D-mannose
  dTDP-4-amino-4,6-dideoxy-D-galactose / dTDP-4-acetamido-4,6-dideoxy-alpha-D-galactose
  UDP-2-acetamido-4-amino-2,4,6-trideoxy-D-galactose / UDP-yelosamine
  N-Acetyl-alpha-D-glucosamine 1-phosphate / alpha-D-Glucosamine 1-phosphate
  UDP-3-O-[(3R)-3-hydroxyacyl]-alpha-D-glucosamine / UDP-2-N,3-O-bis[(3R)-3-hydroxyacyl]-alpha-D-glucosamine
  UDP-2,4-diacetamido-2,4,6-trideoxy-beta-L-idose / UDP-4-amino-4,6-dideoxy-N-acetyl-beta-L-idosamine
  UDP-2-acetamido-4-amino-2,4,6-trideoxy-alpha-D-glucose / UDP-N,N'-diacetylbacillosamine
  Ribostamycin / gamma-L-Glutamyl-butirosin B
  1-O-(2-Amino-2-deoxy-alpha-D-glucopyranosyl)-1D-myo-inositol / 1-O-[2-(L-Cysteinamido)-2-deoxy-alpha-D-glucopyranosyl]-1D-myo-inositol
  Chitin / Chitosan
  Colchicine / Deacetylcolchicine
  UDP-2,3-bis(3-hydroxytetradecanoyl)glucosamine / UDP-3-O-(3-hydroxytetradecanoyl)-D-glucosamine
  5-Phosphoribosylamine / 5'-Phosphoribosylglycinamide
  2'''-N-Acetyl-6'''-deamino-6'''-hydroxyparomomycin II / 6'''-Deamino-6'''-hydroxyparomomycin II
  Paromamine / 2'-N-Acetylparomamine
  Penicillin / 6-Aminopenicillanate
  Gentamicin C / N3-Acetylgentamicin C
  6-Aminopenicillanate / Penicillin G
  UDP-2,3-diacetamido-2,3-dideoxy-alpha-D-glucuronate / UDP-2-acetamido-3-amino-2,3-dideoxy-alpha-D-glucuronate
  UDP-2-acetamido-4-amino-2,4,6-trideoxy-alpha-D-glucose / UDP-2-acetamido-4-(D-alanylamino)-2,4,6-trideoxy-alpha-D-glucopyranose
  D-Glucosamine 6-phosphate / N-Acetyl-D-glucosamine 6-phosphate
  N-Acetyl-D-glucosaminylphosphatidylinositol / 6-(alpha-D-Glucosaminyl)-1-phosphatidyl-1D-myo-inositol
  UDP-3-O-(3-hydroxytetradecanoyl)-N-acetylglucosamine / UDP-3-O-(3-hydroxytetradecanoyl)-D-glucosamine
  Peptidoglycan(N-acetyl-D-glucosamine) / Peptidoglycan-D-glucosamine
  dTDP-4-amino-4,6-dideoxy-D-glucose / dTDP-4-acetamido-4,6-dideoxy-D-glucose
  N-Acetyl-alpha-D-galactosamine 1-phosphate / alpha-D-Galactosamine 1-phosphate
  UDP-3-O-[(3R)-3-hydroxyacyl]-alpha-D-glucosamine / UDP-3-O-[(3R)-3-hydroxyacyl]-N-acetyl-alpha-D-glucosamine
  dTDP-3-amino-3,6-dideoxy-D-glucose / dTDP-3-acetamido-3,6-dideoxy-alpha-D-glucose
  7-Aminocephalosporanic acid / (7R)-7-(4-Carboxybutanamido)cephalosporanate
  N-Acetyl-beta-D-glucosaminylamine / N4-(Acetyl-beta-D-glucosaminyl)asparagine
  N-Acetyl-beta-D-glucosaminylamine / 4-N-(N-Acetyl-D-glucosaminyl)-protein
  Chitobiose / N-Acetyl-beta-D-glucosaminyl-(1->4)-D-glucosamine
  3'-Amino-3'-deoxy-AMP / N6,N6,O-Tridemethylpuromycin-5'-phosphate
  N-Acyl-L-homoserine lactone / L-Homoserine lactone
  Poly[(1->4)-beta-D-glucuronosyl-(1->4)-N-acetyl-alpha-D-glucosaminyl] / Heparosan D-glucuronate
  1-O-(2-Amino-2-deoxy-alpha-D-glucopyranosyl)-1D-myo-inositol / 1-O-(2-Acetamido-2-deoxy-alpha-D-glucopyranosyl)-1D-myo-inositol
  2'''-N-Acetyl-6'''-deamino-6'''-hydroxyneomycin C / 6'''-Deamino-6'''-hydroxyneomycin C
  2-Deoxystreptamine antibiotic / N3-Acetyl-2-deoxystreptamine antibiotic
  Heparan sulfate alpha-D-glucosaminide / Heparan sulfate N-acetyl-alpha-D-glucosaminide
  Gentamicin C1a / N2'-Acetylgentamicin C1a
  1-O-(2-Amino-2-deoxy-alpha-D-glucopyranosyl)-1D-myo-inositol / Mycothiol S-conjugate

Reactions:
  Acetyl-CoA + dTDP-3-amino-3,6-dideoxy-alpha-D-galactopyranose <=> CoA + dTDP-3-acetamido-3,6-dideoxy-alpha-D-galactopyranose (R09873)
  UDP-4-amino-4,6-dideoxy-N-acetyl-beta-L-altrosamine + Acetyl-CoA <=> UDP-2,4-bis(acetamido)-2,4,6-trideoxy-beta-L-altropyranose + CoA (R09842)
  N-Acetyl-D-galactosamine 6-phosphate + H2O <=> D-Galactosamine 6-phosphate + Acetate (R05168)
  Acetyl-CoA + D-Glucosamine <=> CoA + N-Acetyl-D-glucosamine (R01204)
  Acetyl-CoA + GDP-4-amino-4,6-dideoxy-alpha-D-mannose <=> CoA + GDP-4-acetamido-4,6-dideoxy-alpha-D-mannose (R10514)
  Acetyl-CoA + dTDP-4-amino-4,6-dideoxy-D-galactose <=> CoA + dTDP-4-acetamido-4,6-dideoxy-alpha-D-galactose (R10142)
  ATP + UDP-2-acetamido-4-amino-2,4,6-trideoxy-D-galactose + 2-Oxoglutarate <=> ADP + Orthophosphate + UDP-yelosamine (R13401)
  Acetyl-CoA + alpha-D-Glucosamine 1-phosphate <=> CoA + N-Acetyl-alpha-D-glucosamine 1-phosphate (R05332)
  (3R)-3-Hydroxyacyl-[acyl-carrier protein] + UDP-3-O-[(3R)-3-hydroxyacyl]-alpha-D-glucosamine <=> UDP-2-N,3-O-bis[(3R)-3-hydroxyacyl]-alpha-D-glucosamine + Acyl-carrier protein (R12803)
  UDP-4-amino-4,6-dideoxy-N-acetyl-beta-L-idosamine + Acetyl-CoA <=> UDP-2,4-diacetamido-2,4,6-trideoxy-beta-L-idose + CoA (R12561)
  N-Acetyl-D-glucosamine + H2O <=> D-Glucosamine + Acetate (R01200)
  UDP-2-acetamido-4-amino-2,4,6-trideoxy-alpha-D-glucose + Acetyl-CoA <=> UDP-N,N'-diacetylbacillosamine + CoA (R10099)
  4-(gamma-L-Glutamylamino)-(2S)-2-hydroxybutanoyl-[acp] + Ribostamycin <=> Acyl-carrier protein + gamma-L-Glutamyl-butirosin B (R08909)
  1-O-(2-Amino-2-deoxy-alpha-D-glucopyranosyl)-1D-myo-inositol + L-Cysteine + ATP <=> 1-O-[2-(L-Cysteinamido)-2-deoxy-alpha-D-glucopyranosyl]-1D-myo-inositol + AMP + Diphosphate (R09591)
  Chitin + n H2O <=> Chitosan + n Acetate (R02333)
  Deacetylcolchicine + Acetyl-CoA <=> Colchicine + CoA (R08453)
  UDP-3-O-(3-hydroxytetradecanoyl)-D-glucosamine + (3R)-3-Hydroxytetradecanoyl-[acyl-carrier protein] <=> UDP-2,3-bis(3-hydroxytetradecanoyl)glucosamine + Acyl-carrier protein (R04550)
  ATP + 5-Phosphoribosylamine + Glycine <=> ADP + Orthophosphate + 5'-Phosphoribosylglycinamide (R04144)
  2'''-N-Acetyl-6'''-deamino-6'''-hydroxyparomomycin II + H2O <=> 6'''-Deamino-6'''-hydroxyparomomycin II + Acetate (R11283)
  2'-N-Acetylparomamine + H2O <=> Paromamine + Acetate (R08895)
  Penicillin + H2O <=> Carboxylate + 6-Aminopenicillanate (R02170)
  Acetyl-CoA + Gentamicin C <=> CoA + N3-Acetylgentamicin C (R03767)
  Penicillin G + H2O <=> 6-Aminopenicillanate + Phenylacetic acid (R04103)
  Acetyl-CoA + UDP-2-acetamido-3-amino-2,3-dideoxy-alpha-D-glucuronate <=> CoA + UDP-2,3-diacetamido-2,3-dideoxy-alpha-D-glucuronate (R10100)
  UDP-2-acetamido-4-amino-2,4,6-trideoxy-alpha-D-glucose + D-Alanine <=> UDP-2-acetamido-4-(D-alanylamino)-2,4,6-trideoxy-alpha-D-glucopyranose + H2O (R12557)
  Acetyl-CoA + D-Glucosamine 6-phosphate <=> CoA + N-Acetyl-D-glucosamine 6-phosphate (R02058)
  N-Acetyl-D-glucosaminylphosphatidylinositol + H2O <=> 6-(alpha-D-Glucosaminyl)-1-phosphatidyl-1D-myo-inositol + Acetate (R03482)
  UDP-3-O-(3-hydroxytetradecanoyl)-N-acetylglucosamine + H2O <=> UDP-3-O-(3-hydroxytetradecanoyl)-D-glucosamine + Acetate (R04587)
  Peptidoglycan(N-acetyl-D-glucosamine) + n H2O <=> Peptidoglycan-D-glucosamine + n Acetate (R09721)
  Acetyl-CoA + dTDP-4-amino-4,6-dideoxy-D-glucose <=> CoA + dTDP-4-acetamido-4,6-dideoxy-D-glucose (R10174)
  Acetyl-CoA + alpha-D-Galactosamine 1-phosphate <=> CoA + N-Acetyl-alpha-D-galactosamine 1-phosphate (R12242)
  UDP-3-O-[(3R)-3-hydroxyacyl]-N-acetyl-alpha-D-glucosamine + H2O <=> UDP-3-O-[(3R)-3-hydroxyacyl]-alpha-D-glucosamine + Acetate (R12926)
  Acetyl-CoA + dTDP-3-amino-3,6-dideoxy-D-glucose <=> CoA + dTDP-3-acetamido-3,6-dideoxy-alpha-D-glucose (R12549)
  (7R)-7-(4-Carboxybutanamido)cephalosporanate + H2O <=> 7-Aminocephalosporanic acid + Glutarate (R07402)
  N4-(Acetyl-beta-D-glucosaminyl)asparagine + H2O <=> N-Acetyl-beta-D-glucosaminylamine + L-Aspartate (R03421)
  4-N-(N-Acetyl-D-glucosaminyl)-protein + H2O <=> N-Acetyl-beta-D-glucosaminylamine + Peptide L-aspartate (R08707)
  Chitobiose + H2O <=> N-Acetyl-beta-D-glucosaminyl-(1->4)-D-glucosamine + Acetate (R11889)
  3'-Amino-3'-deoxy-AMP + L-Tyrosine <=> N6,N6,O-Tridemethylpuromycin-5'-phosphate (R05671)
  N-Acyl-L-homoserine lactone + H2O <=> L-Homoserine lactone + Carboxylate (R09646)
  Poly[(1->4)-beta-D-glucuronosyl-(1->4)-N-acetyl-alpha-D-glucosaminyl] + H2O <=> Heparosan D-glucuronate + Acetate (R13046)
  1-O-(2-Acetamido-2-deoxy-alpha-D-glucopyranosyl)-1D-myo-inositol + H2O <=> 1-O-(2-Amino-2-deoxy-alpha-D-glucopyranosyl)-1D-myo-inositol + Acetate (R09651)
  2'''-N-Acetyl-6'''-deamino-6'''-hydroxyneomycin C + H2O <=> 6'''-Deamino-6'''-hydroxyneomycin C + Acetate (R08901)
  Acetyl-CoA + 2-Deoxystreptamine antibiotic <=> CoA + N3-Acetyl-2-deoxystreptamine antibiotic (R04348)
  Acetyl-CoA + Heparan sulfate alpha-D-glucosaminide <=> CoA + Heparan sulfate N-acetyl-alpha-D-glucosaminide (R04466)
  Acetyl-CoA + Gentamicin C1a <=> CoA + N2'-Acetylgentamicin C1a (R03056)
  N-Acetyl-D-glucosamine 6-phosphate + H2O <=> D-Glucosamine 6-phosphate + Acetate (R02059)
  Mycothiol S-conjugate + H2O <=> S-Substituted N-acetyl-L-cysteine + 1-O-(2-Amino-2-deoxy-alpha-D-glucopyranosyl)-1D-myo-inositol (R10617)

Pathways:
  Galactose metabolism (rn00052)
  Purine metabolism (rn00230)
  Penicillin and cephalosporin biosynthesis (rn00311)
  Amino sugar and nucleotide sugar metabolism (rn00520)
  Polyketide sugar unit biosynthesis (rn00523)
  Neomycin, kanamycin and gentamicin biosynthesis (rn00524)
  Lipopolysaccharide biosynthesis (rn00540)
  Biosynthesis of various nucleotide sugars (rn00541)
  Isoquinoline alkaloid biosynthesis (rn00950)
  Biosynthesis of various antibiotics (rn00998)
  Metabolic pathways (rn01100)
  Biosynthesis of secondary metabolites (rn01110)
  Biosynthesis of nucleotide sugars (rn01250)

Orthologs:
  glucosamine-phosphate N-acetyltransferase [EC:2.3.1.4] (K00621)
  penicillin G amidase [EC:3.5.1.11] (K01434)
  N-acetylglucosamine-6-phosphate deacetylase [EC:3.5.1.25] (K01443)
  chitin deacetylase [EC:3.5.1.41] (K01452)
  phosphoribosylamine---glycine ligase [EC:6.3.4.13] (K01945)
  N-acetylgalactosamine-6-phosphate deacetylase [EC:3.5.1.-] (K02079)
  UDP-3-O-[3-hydroxymyristoyl] N-acetylglucosamine deacetylase [EC:3.5.1.108] (K02535)
  UDP-3-O-[3-hydroxymyristoyl] glucosamine N-acyltransferase [EC:2.3.1.191] (K02536)
  heparan sulfate N-deacetylase/N-sulfotransferase NDST1 [EC:3.5.1.- 2.8.2.8] (K02576)
  heparan sulfate N-deacetylase/N-sulfotransferase NDST2 [EC:3.5.1.- 2.8.2.8] (K02577)
  heparan sulfate N-deacetylase/N-sulfotransferase NDST3 [EC:3.5.1.- 2.8.2.8] (K02578)
  heparan sulfate N-deacetylase/N-sulfotransferase NDST4 [EC:3.5.1.- 2.8.2.8] (K02579)
  bifunctional UDP-N-acetylglucosamine pyrophosphorylase / glucosamine-1-phosphate N-acetyltransferase [EC:2.7.7.23 2.3.1.157] (K04042)
  phosphoribosylamine--glycine ligase / phosphoribosylglycinamide formyltransferase / phosphoribosylformylglycinamidine cyclo-ligase [EC:6.3.4.13 2.1.2.2 6.3.3.1] (K11787)
  phosphoribosylamine--glycine ligase / phosphoribosylformylglycinamidine cyclo-ligase [EC:6.3.4.13 6.3.3.1] (K11788)
  puromycin biosynthesis protein Pur6 (K12631)
  glutaryl-7-aminocephalosporanic-acid acylase [EC:3.5.1.93] (K12748)
  UDP-2-acetamido-3-amino-2,3-dideoxy-glucuronate N-acetyltransferase [EC:2.3.1.201] (K13018)
  2'-N-acetylparomamine deacetylase [EC:3.5.1.112] (K13551)
  ribostamycin:4-(gamma-L-glutamylamino)-(S)-2-hydroxybutanoyl-[BtrI acyl-carrier protein] 4-(gamma-L-glutamylamino)-(S)-2-hydroxybutanoate transferase [EC:2.3.2.19] (K13563)
  fusion protein PurCD [EC:6.3.2.6 6.3.4.13] (K13713)
  UDP-4-amino-4,6-dideoxy-N-acetyl-beta-L-altrosamine N-acetyltransferase [EC:2.3.1.202] (K15896)
  UDP-N-acetylbacillosamine N-acetyltransferase [EC:2.3.1.203] (K15913)
  UDP-3-O-[3-hydroxymyristoyl] N-acetylglucosamine deacetylase / 3-hydroxyacyl-[acyl-carrier-protein] dehydratase [EC:3.5.1.108 4.2.1.59] (K16363)
  dTDP-4-amino-4,6-dideoxy-D-galactose acyltransferase [EC:2.3.1.210] (K16704)
  2'-N-acetylparomamine deacetylase / 2'''-acetyl-6'''-hydroxyneomycin deacetylase [EC:3.5.1.112 3.5.1.113] (K17078)
  GDP-perosamine N-acetyltransferase [EC:2.3.1.227] (K17939)
  deacetylase [EC:3.5.1.-] (K20583)
  dTDP-3-amino-3,6-dideoxy-alpha-D-galactopyranose 3-N-acetyltransferase [EC:2.3.1.197] (K20681)
  dTDP-4-amino-4,6-dideoxy-D-glucose acyltransferase [EC:2.3.1.209] (K21379)
  UDP-N-acetylglucosamine diphosphorylase / glucose-1-phosphate thymidylyltransferase / UDP-N-acetylgalactosamine diphosphorylase / glucosamine-1-phosphate N-acetyltransferase / galactosamine-1-phosphate N-acetyltransferase [EC:2.7.7.23 2.7.7.24 2.7.7.83 2.3.1.157 2.3.1.276] (K23144)
  penicillin V amidase [EC:3.5.1.11] (K24041)
  dTDP-D-Quip3N acetylase [EC:2.3.1.-] (K24251)
  UDP-4-amino-4,6-dideoxy-N-acetyl-beta-L-idosamine acetyltransferase [EC:2.3.1.-] (K24281)
  UDP-N-acetylbacillosamine alanyltransferase (K24303)
  UDP-2-acetamido-4-amino-2,4,6-trideoxy-alpha-D-galactose:2-oxoglutarate ligase [EC:6.3.2.65] (K27969)
  glucosamine-1-phosphate N-acetyltransferase [EC:2.3.1.157] (K28192)
